cupric chloride
Pelophylax ridibundus, Comparative Toxicogenomics Database, MeSH C029892

Interactions in context:
- cupric chloride results in increased phosphorylation of and results in increased activity of HSPB1 protein (PMID 17234613)
- SB 203580 inhibits the reaction [cupric chloride results in increased phosphorylation of and results in increased activity of HSPB1 protein] (PMID 17234613)
- cupric chloride results in increased phosphorylation of and results in increased activity of MAPK14 protein (PMID 17234613)
- SB 203580 inhibits the reaction [cupric chloride results in increased phosphorylation of and results in increased activity of MAPK14 protein] (PMID 17234613)
